Relations between molecules in a Homo sapiens pathway from PathBank.
These relations were computed from reaction records, so a cited paper may support only one of the underlying steps.

Found in complexes with one another: CBL, CRK, CRKL, PIK3R1 [PMID 9489702, 9546424, 11071869, 11114738, 11804588].
Found in complexes with one another: GAB2, GRB2, SOS1 [PMID 8112292, 9489702, 9716598, 11071869, 11377828, 11777939 and 6 more].
BAD interacts with BCL2L1 [PMID 7834748, 8929531, 9305851, 9388232, 9389483, 9824152 and 38 more].
CBL interacts with GAB2; GRB2 [PMID 7537740, 7544353, 7592693, 7642581, 7791764, 8083187 and 68 more]; SOS1 [PMID 10025673, 35831314].
CDKN1B interacts with SKP2 [PMID 10559916, 11463388, 11565034, 12042314, 12140288, 12813041 and 29 more].
CRK interacts with GAB2 [PMID 19380743]; GRB2 [PMID 8662907, 8810325, 10962563, 10970810, 11071869, 19380743]; SOS1 [PMID 8810325, 8943292, 11071869, 17474147, 19380743, 25241761 and 3 more].
CRKL interacts with GAB2 [PMID 9660791, 10871282, 11334882, 11466412]; GRB2 [PMID 9461587, 10477741]; SOS1 [PMID 8943292, 9162067, 23397142, 26496610, 32203420, 33961781].
GAB2 interacts with JAK2, STAT5A; PIK3R1 [PMID 9660791, 9885561, 9973481, 10068651, 10849428, 10871282 and 13 more].
GRB2 interacts with JAK2 [PMID 7500025, 8536716, 8950973, 17474147]; PIK3R1 [PMID 7544353, 7642581, 7737969, 7759531, 7791764, 8621719 and 16 more]; STAT5A.
JAK2 interacts with MYC, SOS1; STAT5A [PMID 7925280, 9047382, 9575217, 10770492, 34197875].
MDM2 interacts with TP53 [PMID 1614537, 7686617, 7689721, 7926727, 7935455, 8058315 and 512 more].
MTOR interacts with RPS6KB1 [PMID 10567431, 10971657, 11914378, 12150925, 12150926, 12604610 and 17 more].
PIK3R1 interacts with SOS1 [PMID 11071869, 17474147, 25241761, 35831314].
SOS1 interacts with STAT5A.

Genes (18): BAD, BCL2L1, CBL, CDKN1B, CRK, CRKL, GAB2, GRB2, JAK2, MDM2, MTOR, MYC, PIK3R1, RPS6KB1, SKP2, SOS1, STAT5A, TP53

Pathway: Dasatinib Inhibition of BCR-ABL